MBD4 (Homo sapiens): relations recorded in PhosphoSitePlus

MBD4 has its phosphorylation controlled by PRKCA [PMID 19829383].